Resolution of inflammation and promotion of liver regeneration during H-IRI
Hepatic ischemia–reperfusion injury: Underlying mechanisms and concepts in liver surgery and liver transplantation. Jie Zhao, et al. Hepatology. 2025 Nov 11;NA(NA). PMC13179706, F3

Resolution of inflammation and promotion of liver regeneration during H-IRI. During the resolution phase of H-IRI, MoMFs are reprogrammed by factors such as GM-CSF, TGF-β, IL-10, and IL-4 toward an anti-inflammatory phenotype. These MoMFs promote efferocytosis of necrotic cells and secrete MMPs to remodel the extracellular matrix. Eosinophils contribute to repair by releasing IL-4, which drives macrophages to produce regenerative factors such as HB-EGF and thereby stimulates hepatocyte proliferation. In addition, eosinophils release IL-13, which limits neutrophil transmigration and early neutrophil-mediated injury. Neutrophils can also release pro-regenerative mediators, including FGF2, HGF, and microRNAs, further supporting hepatocyte proliferation. However, the origin and regulatory pathways that give rise to these reparative neutrophils remain poorly understood. Abbreviations: FGF2, fibroblast growth factor 2; GM-CSF, granulocyte-macrophage colony-stimulating factor; HB-EGF, heparin-binding EGF-like growth factor; HGF, hepatocyte growth factor; H-IRI, hepatic ischemia–reperfusion injury; IL-4, interleukin-4; IL-10, interleukin-10; IL-13, interleukin-13; MMPs, matrix metalloproteinases; MoMFs, monocyte-derived macrophages; TGF-β, transforming growth factor beta. Created in BioRender. Zhao, J. (2025), https://BioRender.com/dd6sqej

Candidate Homo sapiens genes, from OCR of the figure and alias matching: IL13, IL4, IL10, FGF2, HGF
